ada regulon
Escherichia coli K-12 MG1655, CoryneRegNet 7

Regulator gene: b2213, DNA-binding transcriptional dual regulator/DNA repair protein Ada

Activated targets (2):
- aidB (b4187), isovaleryl-CoA dehydrogenase and DNA-binding transcriptional repressor: site TGCTGGATAAGAATGTTTTAGCAA, experimental (RegulonDB)
- alkA (b2068), DNA-3-methyladenine glycosylase 2: site GCGCTTTGCTTTCATATTCCGGTT, experimental (RegulonDB)

Targets with both effects (2):
Operon starting at b2213
  - ada (b2213), DNA-binding transcriptional dual regulator/DNA repair protein Ada: site GCGCTTTAATTTTTTTCGCTGACA, experimental (RegulonDB); site ACGCAAAAACCAACAATCTTGCGC, experimental (RegulonDB)
  - alkB (b2212), DNA oxidative demethylase: experimental (RegulonDB)
